MNXR142438: reaction in the MetaNetX namespace

Reaction: paclitaxel (MNXM162590) = 3'-N-debenzoyltaxol (MNXM3067)
Not balanced or not checked.
EC numbers: 2.3.1.-

The same reaction in each source database:
- ModelSEED rxn11707: 3'-N-Debenzoyltaxol = Paclitaxel
